Protoporphyrin-IX biosynthesis in Geobacillus thermodenitrificans (strain NG80-2)

Class: Porphyrin-containing compound metabolism

Sub-pathway: 5-aminolevulinate from L-glutamyl-tRNA(Glu)
Step 1 of 2: Glutamyl-tRNA reductase, gene hemA (GTNG_2576), UniProt A4IRG7, EC 1.2.1.70
  (S)-4-amino-5-oxopentanoate + tRNA(Glu) + NADP(+) = L-glutamyl-tRNA(Glu) + NADPH + H(+) [RHEA:12344]
  Evidence for the pathway: by sequence model
Step 2 of 2: Glutamate-1-semialdehyde 2,1-aminomutase 1, gene hemL1 (GTNG_0483), UniProt A4IKL1, EC 5.4.3.8
  (S)-4-amino-5-oxopentanoate = 5-aminolevulinate [RHEA:14265]
  Cofactors: pyridoxal 5'-phosphate
  Location: Cytoplasm
  Evidence for the pathway: by sequence model
Step 2 of 2: Glutamate-1-semialdehyde 2,1-aminomutase 2, gene hemL2 (GTNG_2571), UniProt A4IRG2, EC 5.4.3.8
  (S)-4-amino-5-oxopentanoate = 5-aminolevulinate [RHEA:14265]
  Cofactors: pyridoxal 5'-phosphate
  Location: Cytoplasm
  Evidence for the pathway: by sequence model

Sub-pathway: coproporphyrinogen-III from 5-aminolevulinate
Step 2 of 4: Porphobilinogen deaminase, gene hemC (GTNG_2574), UniProt A4IRG5, EC 2.5.1.61
  4 porphobilinogen + H2O = hydroxymethylbilane + 4 NH4(+) [RHEA:13185]
  Cofactors: dipyrromethane
  Evidence for the pathway: by sequence model
Step 4 of 4: Uroporphyrinogen decarboxylase, gene hemE (GTNG_0569), UniProt A4IKU7, EC 4.1.1.37
  uroporphyrinogen III + 4 H(+) = coproporphyrinogen III + 4 CO2 [RHEA:19865]
  Location: Cytoplasm
  Function: Catalyzes the decarboxylation of four acetate groups of uroporphyrinogen-III to yield coproporphyrinogen-III.
  Evidence for the pathway: by sequence model
